Regulon: LiuR regulon
Species: Acidovorax avenae subsp. citrulli AAC00-1
Database: RegPrecise 3
Biological process: Branched-chain amino acid degradation
Regulator family: MerR
Regulator locus tag: Aave_4372
Regulog: LiuR - Comamonadaceae
Regulator type: Transcription factor
Regulation mode: repressor
Size: 9 genes in 3 operons
Method: comparative genomics reconstruction; positions are relative to the first gene's start codon

Regulated operons:
- liuA-cah-aceK-ivdA-Aave_4367-Aave_4366-ivdC. Sites: ATTGACGTTTACGTAAAC at -102 (score 6.6); GTTTACGTAAACGTAATG at -96 (score 4.8). Genes: liuA (Aave_4371): Isovaleryl-CoA dehydrogenase (EC 1.3.99.10); Acyl-CoA dehydrogenase, short-chain specific (EC 1.3.99.2); cah (Aave_4370): Carbonic anhydrase (EC 4.2.1.1); aceK (Aave_4369): Isocitrate dehydrogenase phosphatase (EC 2.7.11.5)/kinase (EC 3.1.3.-); ivdA (Aave_4368): Acetyl-CoA C-acyltransferase (EC 2.3.1.16); Aave_4367: Dehydrogenases with different specificities (related to short-chain alcohol dehydrogenases); Aave_4366: acyltransferase 3; ivdC (Aave_4365): Isovaleryl-CoA dehydrogenase (EC 1.3.99.10); Acyl-CoA dehydrogenase, short-chain specific (EC 1.3.99.2).
- liuR. Site: ATTGACGTGCGCGTCAAC at -70 (score 4.9). Genes: liuR (Aave_4372): Predicted transcriptional regulator LiuR of leucine degradation pathway, MerR family.
- paaH. Site: ATTGACGTTTACGTCAAC at -42 (score 6.4). Genes: paaH (Aave_2867): 3-hydroxyacyl-CoA dehydrogenase.
